episterol,ferrocytochrome b5:oxygen oxidoreductase 5,6-dehydrogenating
KEGG reaction R07505

## Equation
Episterol + 2 Ferrocytochrome b5 + Oxygen + 2 H+ <=> 5,7,24(28)-Ergostatrienol + 2 Ferricytochrome b5 + 2 H2O

## Substrate-product pairs
Episterol / 5,7,24(28)-Ergostatrienol (RC00904)

## Pathways
Steroid biosynthesis (map00100)
Metabolic pathways (map01100)
Biosynthesis of secondary metabolites (map01110)

## Modules
Ergocalciferol biosynthesis, squalene 2,3-epoxide => ergosterol/ergocalciferol (M00102)

## Orthologs
Delta7-sterol 5-desaturase (SC5DL, ERG3, K00227): human SC5D; budding yeast ERG3; Arabidopsis STE1, AT3G02590

## Cross-references
RHEA: 33466
